AMT (Homo sapiens): relations recorded in Recon X
The pairs below are inferred automatically from reactions and complexes. Any citations are for those, not for the pair itself.

AMT catalyses a step that follows the step catalysed by ABCD1 [PMID 14598172, 15263083, 16511074]; ACO2 [PMID 10419470, 15263083, 16511074, 17244191, 17244192]; AGXT2 [PMID 9038835, 9783918, 15240345, 15355973]; BCKDHB [PMID 2699399, 9665099, 15355973]; CS [PMID 9933076, 15263083, 16006620, 16511074]; ENTPD1 [PMID 7592562, 15355973]; ENTPD3 [PMID 7592562, 15355973]; ENTPD8 [PMID 7592562, 15355973]; ETNPPL [PMID 9038835, 9783918, 15240345, 15355973]; GCAT [PMID 10712613, 15355973]; GCLC [PMID 6137189]; GCLM [PMID 6137189]; GLYAT [PMID 657530, 3707752, 10079066, 10903396, 11406611, 15355973]; MTHFD1 [PMID 12937168, 15355973]; MTHFD1L [PMID 12937168, 15355973]; PIPOX [PMID 10444331, 15355973]; QDPR [PMID 15263083, 16511074]; SARDH [PMID 10444331, 15355973]; SCD [PMID 8076640, 9620315, 15355973]; SCD5 [PMID 8076640, 9620315, 15355973]; SHMT2 [PMID 627563, 6469978, 8505317, 8611185, 9038835, 15355973 and 1 more]; SLC27A5 [PMID 10676873, 15355973].
AMT catalyses a step that precedes the step catalysed by ABCA1 [PMID 6137189, 14770309, 14770310]; ACO2 [PMID 10419470, 15263083, 16511074, 17244191, 17244192]; ALAS1 [PMID 2263504, 15355973]; ALAS2 [PMID 2263504, 15355973]; ATG9B [PMID 6137189, 18042542]; BCKDHB [PMID 2699399, 9665099, 15355973]; CDO1 [PMID 6137189, 14514920]; COASY [PMID 175068, 2893372, 3886433, 4347313, 7248316, 15355973 and 1 more]; CPS1 [PMID 10347186, 12853138, 15355973]; ENTPD1 [PMID 7592562, 15355973]; ENTPD3 [PMID 7592562, 15355973]; ENTPD8 [PMID 7592562, 15355973]; GCAT [PMID 2263504, 10712613, 15355973]; GLUD2 [PMID 3368458, 12324473, 15355973]; GLYAT [PMID 657530, 3707752, 10079066, 10903396, 11406611, 15355973]; GOT1 [PMID 6137189, 7113743, 15189131]; HIBCH [PMID 3888072, 15355973]; MTHFD1 [PMID 8218174, 12937168, 15355973]; MTHFD1L [PMID 8218174, 12937168, 15355973]; MTHFD2 [PMID 6469978, 8218174, 12937168, 15355973, 21163947, 24733394]; NOS3 [PMID 6137189, 18042542]; OPLAH [PMID 6137189, 9751079]; PPCS [PMID 6137189]; QDPR [PMID 15263083, 16511074]; RPL36A [PMID 6137189, 11923312, 12906824, 15893380].
AMT catalyses a step that precedes the step catalysed by SCD [PMID 8076640, 9620315, 15355973]; SCD5 [PMID 8076640, 9620315, 15355973]; SHMT2 [PMID 6469978, 8505317, 8611185, 9038835, 15355973, 21876188]; SLC1A4 [PMID 6137189, 14530974]; SLC1A5 [PMID 6137189, 14530974]; SLC27A5 [PMID 10676873, 15355973]; SLC38A5 [PMID 6137189, 12845534, 18195088]; SLC3A2 [PMID 6137189, 10734121, 10863037, 14770310]; SLC43A2 [PMID 6137189, 14624363, 15659399]; SLC7A10 [PMID 6137189, 10734121, 10863037, 14770310]; SLC7A5 [PMID 6137189, 14770309, 14770310]; SLC7A6 [PMID 6137189, 14770309, 14770310]; SLC7A8 [PMID 6137189, 10734121, 10863037, 14770310]; TRHDE [PMID 6137189, 10491199].
AMT controls consumption of (6S)-5,6,7,8-tetrahydrofolate(2-) [PMID 15355973]; L-gamma-glutamyl-L-cysteinate(1-) [PMID 6137189]; S(8)-aminomethyldihydrolipoylprotein [PMID 15355973]; cis-aconitate(3-) [PMID 15263083, 16511074]; citrate(3-) [PMID 15263083, 16511074]; dihydrolipoamide [PMID 15355973]; dihydrolipoylprotein [PMID 15355973]; glycine [PMID 15355973]; lipoamide [PMID 15355973]; lipoylprotein [PMID 15355973].
AMT controls production of (6R)-5,10-methylenetetrahydrofolate(2-) [PMID 15355973]; 5-oxoprolinate [PMID 6137189]; L-cysteine [PMID 6137189]; S(8)-aminomethyldihydrolipoylprotein [PMID 15355973]; ammonium [PMID 15355973]; cis-aconitate(3-) [PMID 15263083, 16511074]; citrate(3-) [PMID 15263083, 16511074]; dihydrolipoamide [PMID 15355973]; dihydrolipoylprotein [PMID 15355973]; glycine [PMID 15355973]; lipoamide [PMID 15355973]; lipoylprotein [PMID 15355973].
AMT is in a complex with DLD; GCSH; GLDC.